FCRLB (Fc receptor-like B)
Signalling relations curated in SPIKE. Organism: Homo sapiens.

- Upstream: CREB1 activates (+) FCRLB by transcription regulation [Sherman 2010, PMID 20864035]